Hereditary disorder, metabolic disease, organismal injury and abnormalities network affected in lymphoblastoid cells derived from an SS patient
Expression Profiling Identifies TWIST2 Target Genes in Setleis Syndrome Patient Fibroblast and Lymphoblast Cells . Noe E. Crespo, et al. Int J Environ Res Public Health. 2021 Feb;18(4):1997. PMC7922891, F7

Hereditary disorder, metabolic disease, organismal injury and abnormalities network affected in lymphoblastoid cells derived from an SS patient. IPA network 4 is centered in the amyloid beta precursor protein (APP), which is also found in the WikiPathways for TGFβ signaling and the IPA Canonical Pathway for Reelin signaling in neurons. Several olfactory receptor genes are down-regulated and practically all of the genes in this causal network.

Text mining of the figure suggests these Homo sapiens genes: DTD2, TAS2R20, KCNMB2, FMNL3, DTWD1, DCXR, GIMAP6, NAA25, DENND1C, SP140L, FAM50A, PRKRIP1, ZNF431, TCP11L2, CENPI, BRWD1, PCIF1, QTMAN
